Visualization of KEGG B Cell Receptor Signaling Pathway after parsing and automatic correction
CyKEGGParser: tailoring KEGG pathways to fit into systems biology analysis workflows. Lilit Nersisyan, et al. F1000Res. 2014;3:145. PMC4215754, F2

Red arrows indicate edges created by PCP corrections, blue double arrows indicate reversed interactions, and violet dashed rectangles indicate processed group nodes.

Possible Homo sapiens genes, matched automatically to the figure's text: CD22, CD72, SYK, LYN, BLNK, VAV3, BTK, GRB2, HRAS, RAF1, FOS, CARD11, FITM1, BCL10, CD19, NFKB1, CHUK, IKBKB, CD81, NFKBIA, AKT3, CR2, GSK3B
